Organism: Mus musculus
Source: PhosphoSitePlus regulatory sites

Modified sites with a known effect (2):
- S407 phosphorylation: DYTTGGEsCEELEED | function: molecular association, regulation; intracellular localization; protein conformation | protein binding: ZO1 (induced) | PMID 35969745
- S489 phosphorylation: RLKQVKGsADYKSKR | domain Occludin_ELL | function: intracellular localization | process: endocytosis, induced; cell motility, induced; cell growth, induced | note: VEGF-induced tube formation, VEGF-induced tube formation, localizes to centrosomes, retinal neovascularization; regulates VEGF induced retinal permeability,  BRB permeability and leukostasis induced by diabetes | PMID 27423695; 33883214

Protein: Ocln (occludin)
Protein type: Cell adhesion; Membrane protein, integral; Membrane protein, multi-pass; Motility/polarity/chemotaxis
UniProt: Q61146
